Organism: Salmonella paratyphi A (strain AKU_12601)

Sub-pathway: CTP from UDP
Step 2 of 2: CTP synthase, gene pyrG (SSPA2617), UniProt B5BF03, EC 6.3.4.2
  UTP + L-glutamine + ATP + H2O = CTP + L-glutamate + ADP + phosphate + 2 H(+) [RHEA:26426]
  L-glutamine + H2O = L-glutamate + NH4(+) [RHEA:15889]
  UTP + NH4(+) + ATP = CTP + ADP + phosphate + 2 H(+) [RHEA:16597]
  Regulation: Allosterically activated by GTP, when glutamine is the substrate; GTP has no effect on the reaction when ammonia is the substrate. The allosteric effector GTP functions by stabilizing the protein conformation that binds the tetrahedral intermediate(s) formed during glutamine hydrolysis. Inhibited by the product CTP, via allosteric rather than competitive inhibition.
  Evidence for the pathway: by sequence model

Pathway: CTP biosynthesis via de novo pathway (pyrimidine metabolism) in Salmonella paratyphi A (strain AKU_12601).
